Pathway figure: Modeling the activation of the alternative complement pathway and its effects on hemolysis in health and disease
Paper: Modeling the activation of the alternative complement pathway and its effects on hemolysis in health and disease. Antonello Caruso, et al. PLoS Comput Biol. 2020 Oct;16(10):e1008139. PMC7531836, Fig 1
Candidate Homo sapiens genes, from OCR of the figure and alias matching: C3, CR1, FH, C5, C6, C7, C9, CD59

Caption: The diagram shows the pathway as described in the model with its components (orange boxes), reactions (grey arrows), proactivators (green arrows), regulators (red arrows), convertases (yellow boxes), effectors (red boxes), and the positive regulator properdin (brown triangles). Association/dissociation reactions are displayed with a pointed arrowhead, enzymatic reactions with an oval. Degradation was implemented for all proteins and complexes. Proteins marked with a (*) are synthesized. The blue box indicates the reactions of the fluid phase in absence of erythrocytes. Activation of the AP begins with spontaneous hydrolysis (“tick-over”) of C3 producing C3(H2O), which in turn can form the initial convertase C3(H2O)Bb in presence of FB and factor D (FD). The initial convertase can generate more C3b through C3 cleavage. C3b may bind FB, leading to the formation of the fluid-phase convertase C3bBb, or attach to a nearby surface, such as a cell membrane. Surface-attached C3b can combine with FB to form the surface C3 convertase C3bBb, reacting with C3b to generate the C5 convertase, C3bBbC3b. Cleavage of C5 by the C5 convertase activates the terminal pathway. The anaphylatoxin C5a is released while C5b remains attached to the C5 convertase, followed by C6 and C7 binding. The complex C5b-7 is released into the fluid phase, from where it can reinsert into the cell membrane if not sequestered by the regulators vitronectin (Vn) or clusterin (Cn). Upon binding of membrane C5b-7 to C8 and up to 18 C9 molecules [], the membrane attack complex (MAC) is formed. With sufficient terminal pathway activity, the cell is lysed as a result of the accumulation of MAC complexes, permitting free diffusion of molecules across its membrane. All negative regulators (FH, decay-accelerating factor (DAF), CD59, complement receptor type 1 (CR1), factor I (FI), Vn and Cn) are included in the model, as well as the only known positive regulator, properdin (P), which can stabilize the C3 and C5 convertase.
